Relations of Homo sapiens TYROBP in Comparative Toxicogenomics Database, through Pathway Commons

TYROBP is affected by aflatoxin B1 [PMID 27153756]; all-trans-retinoic acid [PMID 12875902, 15498508, 16054129, 16322758, 33167477]; bathocuproine disulfonic acid [PMID 15477007]; benzo[a]pyrene [PMID 17690111, 27901495]; calcitriol [PMID 12875902, 16322758, 26485663]; cisplatin [PMID 27594783]; cyclosporin A [PMID 27989131]; dibenz[a,h]anthracene [PMID 17690111]; dibenzo[a,l]pyrene [PMID 17690111]; entinostat [PMID 27188386]; fluoranthene [PMID 17690111]; ionomycin [PMID 15477007, 25613284]; methotrexate [PMID 17400583]; nickel atom [PMID 24768652, 25583101]; phorbol 13-acetate 12-myristate [PMID 15477007, 25613284]; pyrrolidine dithiocarbamate [PMID 15477007]; sodium arsenite [PMID 29319823]; sulforaphane [PMID 26833863]; tamibarotene [PMID 15498508]; valproic acid [PMID 29154799].